Caption: Schematic representation of photosynthetic electron transport in cyanobacteria. Black arrows – Linear Electron Flow (LEF) from water to NADP+. Red arrows – Cyclic Electron Flow (CEF), both the pathway involving Pgr5 and the pathway involving NDH. Blue arrows – pseudo-Cyclic Electron Flow (pCET), mediated by the Flv proteins. The D-lactate dehydrogenase variant (LDHSRT) is included for reference, converting pyruvate derived from the Calvin cycle into D-lactate and utilizing NADPH as an electron source. PSI, photosystem I; PSII, photosystem II, Fd, ferredoxin; FNR, ferredoxin:NADP+ oxidoreductase; PC, plastocyanin; Cyt b6f, cytochrome b6f.
Paper: Enhanced Production of D-Lactate in Cyanobacteria by Re-Routing Photosynthetic Cyclic and Pseudo-Cyclic Electron Flow. Tiago Toscano Selão, et al. Front Plant Sci. 2019;10:1700. PMC7025493, F1
Pathway figure: Photosynthetic electron transport in cyanobacteria
